1,2-cyclohexanediamine
Mus musculus, Comparative Toxicogenomics Database, MeSH C030435

Interactions in context:
- 1,2-cyclohexanediamine binds to and results in increased activity of AHR protein (PMID 11790108)
